Tnfsf13b: innate immunity interactions
Curated in InnateDB. Organism: Mus musculus.

- TBC1D27 interacts with Tnfsf13b (physical association). anti tag coimmunoprecipitation, stromal cell, bone marrow, PMID 12867412
- Tnfsf13b interacts with Irf8 (physical association; Tnfsf13b dna). chromatin immunoprecipitation array, macrophage, ascites, PMID 21731497
- Tnfsf13b physically associates with Tnfsf13b (physical association). anti tag coimmunoprecipitation, embryonic kidney cell line, PMID 12867412